Reaction: cis-aconitate carboxy-lyase
KEGG reaction R02243

## Equation
cis-Aconitate <=> Itaconate + CO2

## Compounds
* CO2 (C00011, CO2)
* cis-Aconitate (C00417, C6H6O6)
* Itaconate (C00490, C5H6O4)

## Substrate-product pairs
* cis-Aconitate / Itaconate (RC00667)

## Pathways
* C5-Branched dibasic acid metabolism (map00660)
* Metabolic pathways (map01100)

## Enzymes
* cis-aconitate decarboxylase (EC 4.1.1.6)

## Orthologs
* aconitate decarboxylase (IRG1, K17724): human ACOD1

## Cross-references
* RHEA: 15256
